Left side:
- 3,3',5'-triiodo-L-thyronine [3,3',5'-triiodo-L-thyronine zwitterion] (outside): CHEBI:57261; formula C15H12I3NO4, charge 0; SMILES [NH3+][C@@H](Cc1ccc(Oc2cc(I)c(O)c(I)c2)c(I)c1)C(=O)[O-]
- an aromatic L-alpha-amino acid [aromatic L-α-amino acid zwitterion] (inside): CHEBI:84824; formula C2H4NO2R, charge 0; SMILES *[C@H]([NH3+])C(=O)[O-]
Right side:
- 3,3',5'-triiodo-L-thyronine [3,3',5'-triiodo-L-thyronine zwitterion] (inside): CHEBI:57261; formula C15H12I3NO4, charge 0; SMILES [NH3+][C@@H](Cc1ccc(Oc2cc(I)c(O)c(I)c2)c(I)c1)C(=O)[O-]
- an aromatic L-alpha-amino acid [aromatic L-α-amino acid zwitterion] (outside): CHEBI:84824; formula C2H4NO2R, charge 0; SMILES *[C@H]([NH3+])C(=O)[O-]
Reaction SMILES (left to right): [NH3+][C@@H](CC1=CC(I)=C(OC2=CC(I)=C(O)C(I)=C2)C=C1)C(=O)[O-].*[C@H]([NH3+])C(=O)[O-]>>[NH3+][C@@H](CC1=CC(I)=C(OC2=CC(I)=C(O)C(I)=C2)C=C1)C(=O)[O-].*[C@H]([NH3+])C(=O)[O-]
Status: approved, transport across a membrane, chemically balanced.

Enzymes curated in Swiss-Prot (4 proteins, 4 organisms):
- Homo sapiens (Human): SLC7A5, Large neutral amino acids transporter small subunit 1 (Q01650; experimental; PMID:11564694)
- Mus musculus (Mouse): Slc7a5, Large neutral amino acids transporter small subunit 1 (Q9Z127; by similarity)
- Oryctolagus cuniculus (Rabbit): SLC7A5, Large neutral amino acids transporter small subunit 1 (Q7YQK4; by similarity)
- Rattus norvegicus (Rat): Slc7a5, Large neutral amino acids transporter small subunit 1 (Q63016; by similarity)

Literature: PMID:11564694

These participants make up RHEA:71431: 3,3',5'-triiodo-L-thyronine(out) + an aromatic L-alpha-amino acid(in) = 3,3',5'-triiodo-L-thyronine(in) + an aromatic L-alpha-amino acid(out)
